Timolol
Mus musculus, Comparative Toxicogenomics Database, MeSH D013999

Effects on cell and tissue processes:
- Timolol inhibits the reaction [NMS protein results in increased regulation of heart rate], in Heart (PMID 21356261)
- Timolol results in decreased regulation of heart rate, in Heart (PMID 21356261)
